EC 3.6.1.67: dihydroneopterin triphosphate diphosphatase (BRENDA)
Reaction: 7,8-dihydroneopterin 3'-triphosphate + H2O = 7,8-dihydroneopterin 3'-phosphate + diphosphate
Class: Hydrolases > Acting on acid anhydrides > In phosphorus-containing anhydrides
Synonyms: At1g68760, At1g68760 protein, AtNUDT1, DHNTP pyrophosphohydrolase, DHNTPase, dihydroneopterin triphosphate pyrophosphatase, dihydroneopterin triphosphate pyrophosphohydrolase, folQ, H2-neopterin-PPP pyrophosphohydrolase, nudB, NUDT1, Orf17 protein, YlgG
BRENDA pathways: 6-hydroxymethyl-dihydropterin diphosphate biosynthesis
KEGG pathways: Folate biosynthesis
MetaCyc pathways: 6-hydroxymethyl-dihydropterin diphosphate biosynthesis I

Protein in Escherichia coli: nudB (P0AFC0) [Hori 2005, Suzuki 1974, Gabelli 2007, OHandley 1996]; studied in [Hill 2017]
Natural substrates and products in Escherichia coli: 7,8-dihydroneopterin 3'-triphosphate + H2O -> 7,8-dihydroneopterin 3'-phosphate + diphosphate (the enzyme participates in a folate biosynthesis pathway) [Suzuki 1974]; 7,8-dihydroneopterin 3'-triphosphate + H2O -> 7,8-dihydroneopterin 3'-phosphate + diphosphate (committed step of folate synthesis in bacteria) [Gabelli 2007]; 7,8-dihydroneopterin 3'-triphosphate + H2O -> 7,8-dihydroneopterin 3'-phosphate + diphosphate (key enzyme in the folate pathway) [Gabelli 2007]; 7,8-dihydroneopterin 3'-triphosphate + H2O -> 7,8-dihydroneopterin 3'-phosphate + diphosphate [Hill 2017]
Substrates and products in Escherichia coli: the enzyme also catalyzes the hydrolysis of dATP, 8-hydroxy-dATP, dADP, and 8-hydroxy-dADP [Hori 2005]; 7,8-dihydroneopterin 3'-triphosphate + H2O -> 7,8-dihydroneopterin 3'-phosphate + diphosphate [Suzuki 1974, Gabelli 2007]; no activity with ATP, GTP, dihydroneopterin phosphate, 4-nitrophenyl hosphate or diphosphate [Suzuki 1974]; dATP + H2O -> dAMP + diphosphate [Gabelli 2007]
Metals and ions in Escherichia coli: Mg2+ (divalent cations are rerquired for the enzyme to function. Maximal activation is achieved with 8 mM Mg2+. Zn2+ and Ca2+ (both at 8 mM) are 2.4% and 7.1%, respectively, as effective as Mg2+. Mn2+ can not be tested because 7,8-dihydroneopterin triphosphate is rapidly and nonenzymatically decomposed in the presence of Mn2+) [Suzuki 1974]; Mg2+ (maximal activation is achieved with 8 nM Mg2+. Zn2+ and Ca2+ (both at 8 mM) are 2.4% and 7.1%, respectively, as effective as Mg2) [Suzuki 1974]; Co2+ (excellent mimic of Mg2+) [Hill 2017]; Mg2+ (dependent on) [Hill 2017]; Ni2+ (excellent mimic of Mg2+) [Hill 2017]
Inhibitors (-) in Escherichia coli: 7,8-dihydroneopterin 3'-phosphate (0.074 mM, 21% inhibition; inhibits 21% at a concentration of 0.074 mM, when the substrate is present at 0.032 mM) [Suzuki 1974]; diphosphate (1 mM, 89% inhibition) [Suzuki 1974]; dTTP (1 mM, 72% inhibition) [Suzuki 1974]; no inhibition by dihydrofolic acid, dihydropteroic acid, dihydroneopterin and 6-hydroxy-methyl-dihydropterin [Suzuki 1974]; TTP (1 mM, 72% inhibition) [Suzuki 1974]
KM in Escherichia coli: 0.011 mM for 7,8-dihydroneopterin 3'-triphosphate (pH 8.5, 42°C) [Suzuki 1974]; 0.27 mM for 7,8-dihydroneopterin 3'-triphosphate (pH 8.5, 37°C) [Gabelli 2007]; 0.79 mM for dATP (pH 8.5, 37°C) [Gabelli 2007]
kcat in Escherichia coli: 4.59 s-1 for dATP (pH 8.5, 37°C) [Gabelli 2007]; 11.6 s-1 for 7,8-dihydroneopterin 3'-triphosphate (pH 8.5, 37°C) [Gabelli 2007]
kcat/KM in Escherichia coli: 5.8 mM-1 s-1 for dATP (pH 8.5, 37°C) [Gabelli 2007]; 43 mM-1 s-1 for 7,8-dihydroneopterin 3'-triphosphate (pH 8.5, 37°C) [Gabelli 2007]
Specific activity in Escherichia coli: 3-8 µmol/min/mg (pH 8.5, 37°C) [Gabelli 2007]
Function in Escherichia coli: metabolism (the enzyme participates in a folate biosynthesis pathway) [Suzuki 1974]; malfunction (knockout of this gene in Escherichia coli leads to a marked reduction in folate synthesis that is completely restored by a plasmid carrying the gene) [Gabelli 2007]; metabolism (metabolism) [Gabelli 2007]; physiological function (committed step of folate synthesis in bacteria) [Gabelli 2007]
Molecular weight in Escherichia coli: 17000 Da [Suzuki 1974]; 17000 Da (gel filtration) [Suzuki 1974]
pH optimum in Escherichia coli: 8.5 [Suzuki 1974]; 8.5 (assay at) [Gabelli 2007]
pH range in Escherichia coli: 7.1-9.7 (half-maximal activity at pH.1 and at pH 9.7) [Suzuki 1974]; 7.1-9.7 (half-maximal activity at pH 7.1 and at pH 9.7) [Suzuki 1974]
Temperature optimum in Escherichia coli: 42 °C [Suzuki 1974]; 37 °C (assay at) [Gabelli 2007]
Thermal stability in Escherichia coli: 10 °C (1 min, activity is destroyed) [Suzuki 1974]; 100 °C (1 min, enzyme is destroyed) [Suzuki 1974]; 53.9 °C (melting temperature) [Hill 2017]
Crystal structure in Escherichia coli: crystal structure resolved to 1.8 A resolution [Gabelli 2007]; the structure of the enzyme is determined by X-ray diffraction, 1.8 A resolution. The best crystals grow by microseeding in sitting-drop experiments with a 1 ml reservoir solution of 1.31.5 M ammonium sulfate, 1% propanol, 35 mM DTT, 4 mM sodium diphosphate, 100 mM Na HEPES (pH 6.8). Crystals belong to monoclinic space group C2 with cell dimensions a = 124.1 A, b = 43.2 A, c = 108.0 A, and b = 115.0° [Gabelli 2007]; apoenzyme and enzyme bound to Co2+ and Ni2+, sitting drop vapor diffusion method, using 35% (w/v) PEG 8000, 0.05 M ammonium sulfate in 50 mM Tris pH 7.5, 1 mM EDTA pH 7.4 [Hill 2017]
Cloning in Escherichia coli: expressed in Escherichia coli BL21(DE3) cells [Hill 2017]
Purification in Escherichia coli: partial [Suzuki 1974]; nickel affinity column chromatography and Superdex 75 gel filtration [Hill 2017]
Names used in Escherichia coli: Orf17 protein [Hori 2005]; dihydroneopterin triphosphate pyrophosphohydrolase [Suzuki 1974]; H2-neopterin-PPP pyrophosphohydrolase [Suzuki 1974]; DHNTPase [Gabelli 2007, Hill 2017]; dihydroneopterin triphosphate pyrophosphatase [Gabelli 2007, Hill 2017]; nudB [Gabelli 2007]

Protein in Arabidopsis thaliana: NUDT1 (Q9CA40) [Klaus 2004]
Substrates and products in Arabidopsis thaliana: 7,8-dihydroneopterin 3'-triphosphate + H2O -> 7,8-dihydroneopterin 3'-phosphate + diphosphate (the enzyme is far more active against dGTP, 8-oxo-GTP, dTTP, and other nucleoside and deoxynucleoside 3'-triphosphates than against 7,8-dihydroneopterin 3'-triphosphate) [Klaus 2004]; 7,8-dihydroneopterin 3'-triphosphate + H2O -> 7,8-dihydroneopterin 3'-phosphate + diphosphate (catalytic efficiency of the enzyme is far higher for dGTP) [Klaus 2004]
Metals and ions in Arabidopsis thaliana: Mg2+ (required, no activity with Ca2+) [Klaus 2004]; Mg2+ (the enzyme requires a physiological level of Mg2+, 70% of its maximal activity is reached at 1 mM Mg2+. No activation by 1 mM Ca2+) [Klaus 2004]
KM in Arabidopsis thaliana: 0.0021 mM for 7,8-dihydroneopterin 3'-triphosphate (pH 8.0, 30°C) [Klaus 2004]; 0.147 mM for 7,8-dihydroneopterin 3'-triphosphate (pH 8.0, 30°C) [Klaus 2004]
kcat in Arabidopsis thaliana: 0.0006 s-1 for 7,8-dihydroneopterin 3'-triphosphate (pH 8.0, 30°C) [Klaus 2004]; 0.21 s-1 for 7,8-dihydroneopterin 3'-triphosphate (pH 8.0, 30°C) [Klaus 2004]
kcat/KM in Arabidopsis thaliana: 0.0041 mM-1 s-1 for 7,8-dihydroneopterin 3'-triphosphate (pH 8.0, 30°C) [Klaus 2004]; 100 mM-1 s-1 for 7,8-dihydroneopterin 3'-triphosphate (pH 8.0, 30°C) [Klaus 2004]
Specific activity in Arabidopsis thaliana: 0.0017 µmol/min/mg (substrate: 7,8-dihydroneopterin 3'-triphosphate, pH 8.0, 30°C) [Klaus 2004]
Subunits in Arabidopsis thaliana: monomer (1 * 20400, calculated from sequence) [Klaus 2004]
Molecular weight in Arabidopsis thaliana: 20400 Da (1 * 20400, calculated from sequence) [Klaus 2004]; 24200 Da (gel filtration) [Klaus 2004]
pH optimum in Arabidopsis thaliana: 8 (assay at) [Klaus 2004]
Temperature optimum in Arabidopsis thaliana: 30 °C (assay at) [Klaus 2004]
Cloning in Arabidopsis thaliana: expression in Escherichia coli [Klaus 2004]; expression in Escherichia coli with and without a C-terminal His tag [Klaus 2004]
Names used in Arabidopsis thaliana: At1g68760 [Klaus 2004]; At1g68760 protein [Klaus 2004]; AtNUDT1 [Klaus 2004]; DHNTP pyrophosphohydrolase [Klaus 2004]; dihydroneopterin triphosphate pyrophosphohydrolase [Klaus 2004]

Protein in Lactococcus lactis: folQ (D8KIT5) [Klaus 2004]
Natural substrates and products in Lactococcus lactis: 7,8-dihydroneopterin 3'-triphosphate + H2O -> 7,8-dihydroneopterin 3'-phosphate + diphosphate (the second step in the pterin branch of the folate synthesis pathway) [Klaus 2004]
Substrates and products in Lactococcus lactis: 7,8-dihydroneopterin 3'-triphosphate + H2O -> 7,8-dihydroneopterin 3'-phosphate + diphosphate (no activity against deoxynucleoside triphosphates) [Klaus 2004]; 7,8-dihydroneopterin 3'-triphosphate + H2O -> 7,8-dihydroneopterin 3'-phosphate + diphosphate (no detectable activity with GTP, ATP, TTP, CTP, the corresponding deoxynucleoside triphosphates, 8-oxo-dGTP, NADH, NAD, diadenosine tri- or tetraphosphate, ADP-ribose, UDP-glucose, or coenzyme A (the detection limit is less than 1% of the activity with 7,8-dihydroneopterin 3'-triphosphate)) [Klaus 2004]
Metals and ions in Lactococcus lactis: Mg2+ (requires a physiological level (approximately 1 mM) of Mg2+) [Klaus 2004]; Mg2+ (the enzyme requires a physiological level of Mg2+, 70% of its maximal activity is reached at 1 mM Mg2+. No activation by 1 mM Ca2+) [Klaus 2004]
KM in Lactococcus lactis: 0.0021 mM for 7,8-dihydroneopterin 3'-triphosphate (pH 8.0, 30°C) [Klaus 2004]
kcat in Lactococcus lactis: 0.21 s-1 for 7,8-dihydroneopterin 3'-triphosphate (pH 8.0, 30°C) [Klaus 2004]
kcat/KM in Lactococcus lactis: 100 mM-1 s-1 for 7,8-dihydroneopterin 3'-triphosphate (pH 8.0, 30°C) [Klaus 2004]
Specific activity in Lactococcus lactis: 0.65 µmol/min/mg (substrate: 7,8-dihydroneopterin 3'-triphosphate, pH 8.0, 30°C) [Klaus 2004]
Function in Lactococcus lactis: physiological function (the enzyme functions in folate biosynthesis) [Klaus 2004]
Subunits in Lactococcus lactis: monomer (1 * 20400, calculated from sequence) [Klaus 2004]
Molecular weight in Lactococcus lactis: 20400 Da (1 * 20400, calculated from sequence) [Klaus 2004]; 24200 Da (gel filtration) [Klaus 2004]
pH optimum in Lactococcus lactis: 8 (assay at) [Klaus 2004]
Temperature optimum in Lactococcus lactis: 30 °C (assay at) [Klaus 2004]
Cloning in Lactococcus lactis: expression in Escherichia coli [Klaus 2004]
Names used in Lactococcus lactis: DHNTP pyrophosphohydrolase [Klaus 2004]; dihydroneopterin triphosphate pyrophosphohydrolase [Klaus 2004]; folQ [Klaus 2004]; YlgG [Klaus 2004]; YlgG (former gene name) [Klaus 2004]

Protein in Lactococcus lactis NZ9000: folQ (D8KIT5) [Klaus 2004]
Natural substrates and products in Lactococcus lactis NZ9000: 7,8-dihydroneopterin 3'-triphosphate + H2O -> 7,8-dihydroneopterin 3'-phosphate + diphosphate (the second step in the pterin branch of the folate synthesis pathway) [Klaus 2004]
Substrates and products in Lactococcus lactis NZ9000: 7,8-dihydroneopterin 3'-triphosphate + H2O -> 7,8-dihydroneopterin 3'-phosphate + diphosphate (no activity against deoxynucleoside triphosphates) [Klaus 2004]; 7,8-dihydroneopterin 3'-triphosphate + H2O -> 7,8-dihydroneopterin 3'-phosphate + diphosphate (no detectable activity with GTP, ATP, TTP, CTP, the corresponding deoxynucleoside triphosphates, 8-oxo-dGTP, NADH, NAD, diadenosine tri- or tetraphosphate, ADP-ribose, UDP-glucose, or coenzyme A (the detection limit is less than 1% of the activity with 7,8-dihydroneopterin 3'-triphosphate)) [Klaus 2004]

References:
[Hori 2005] Hori, M.; Fujikawa, K.; Kasai, H.; Harashima, H.; Kamiya, H. Dual hydrolysis of diphosphate and triphosphate derivatives of oxidized deoxyadenosine by Orf17 (NtpA), a MutT-type enzyme (2005), DNA Repair, 4, 33-39.
[Suzuki 1974] Suzuki, Y.; Brown, G.M. The biosynthesis of folic acid. XII. Purification and properties of dihydroneopterin triphosphate pyrophosphohydrolase (1974), J. Biol. Chem., 249, 2405-2410.
[Klaus 2004] Klaus, S.M.; Wegkamp, A.; Sybesma, W.; Hugenholtz, J.; Gregory, J.F. 3rd, Hanson, A.D. A nudix enzyme removes pyrophosphate from dihydroneopterin triphosphate in the folate synthesis pathway of bacteria and plants (2004), J. Biol. Chem., 280, 5274-5280.
[Gabelli 2007] Gabelli, S.B.; Bianchet, M.A.; Xu, W.; Dunn, C.A.; Niu, Z.D.; Amzel, L.M.; Bessman, M.J. Structure and function of the E. coli dihydroneopterin triphosphate pyrophosphatase: a Nudix enzyme involved in folate biosynthesis (2007), Structure, 15, 1014-1022.
[OHandley 1996] OHandley, S.; Frick, D.; Bullions, L.; Mildvan, A.; Bessman, M. Escherichia coli orf17 codes for a nucleoside triphosphate pyrophosphohydrolase member of the MutT family of proteins. Cloning, purification, and characterization of the enzyme (1996), J. Biol. Chem., 271, 24649-24654.
[Hill 2017] Hill, S.E.; Nguyen, E.; Ukachukwu, C.U.; Freeman, D.M.; Quirk, S.; Lieberman, R.L. Metal ion coordination in the E. coli Nudix hydrolase dihydroneopterin triphosphate pyrophosphatase New clues into catalytic mechanism (2017), PLoS ONE, 12, e0180241 .